MNXR173204: cellotriose glucohydrolase

Reaction: alpha-D-glucose (MNXM1105027) + alpha-cellobiose (MNXM726889) = D-cellotriose (MNXM5664) + H2O (WATER)
Mass and charge balanced.
Compounds:
- alpha-D-glucose (MNXM1105027; chebi:17925), C6H12O6, charge 0, SMILES OC[C@H]1O[C@H](O)[C@H](O)[C@@H](O)[C@@H]1O
- alpha-cellobiose (MNXM726889; chebi:28676), C12H22O11, charge 0, SMILES OC[C@H]1O[C@@H](O[C@H]2[C@H](O)[C@@H](O)[C@@H](O)O[C@@H]2CO)[C@H](O)[C@@H](O)[C@@H]1O
- D-cellotriose (MNXM5664; chebi:3528), C18H32O16, charge 0, SMILES OC[C@H]1O[C@@H](O[C@H]2[C@H](O)[C@@H](O)[C@H](O[C@H]3[C@H](O)[C@@H](O)C(O)O[C@@H]3CO)O[C@@H]2CO)[C@H](O)[C@@H](O)[C@@H]1O
- H2O (WATER; mnx:WATER), H2O, charge 0, SMILES [H]O[H]
EC numbers: 3.2.1.74 (glucan 1,4-beta-glucosidase)

The same reaction in each source database:
- ModelSEED rxn15202 (cellotriose glucohydrolase; R01444): H2O + Cellotriose = alpha-Cellobiose + alpha-D-Glucose
